A human gene variant entry

Variations
  mutations; OmimVar: 182138

Networks
  Neuroactive ligand signaling (nt06544)

Diseases
  Obsessive-compulsive disorder (H01450)

This variant is SLC6A4 gain-of-function mutation.
KEGG variant 6532v1, Homo sapiens
Type: Gain of function
Gene: SLC6A4  solute carrier family 6 member 4

References
  Ozaki N et al. Serotonin transporter missense mutation associated with a complex neuropsychiatric phenotype. Mol Psychiatry 8:933-6 (2003) PMID:14593431
